MNXR132326: glucuronosyltransferase

Reaction: UDP (MNXM1102128) + Diethylstilbestrol glucuronide (MNXM167640) = UDP-alpha-D-glucuronate (MNXM1104890) + diethylstilbestrol (MNXM737357)
Mass and charge balanced.
EC numbers: 2.4.1.17 (glucuronosyltransferase)

The same reaction in each source database:
- SABIO-RK 13778: UDPglucuronate + Diethylstilbestrol = UDP + Diethylstilbestrol glucuronide
